Regulon: YbzH regulon
Organism: Bacillus amyloliquefaciens FZB42
Source: RegPrecise 3
Regulator type: Transcription factor
Regulation mode: repressor
Size: 2 genes in 2 operons
Method: comparative genomics reconstruction; positions are relative to the first gene's start codon
Biological process: Metabolite transport
Regulator family: ArsR
Regulator locus tag: RBAM_018560
Regulog: YbzH - Bacillales

Regulated operons:
Operon ybcL
  Site: ATATCGATATATCACAATAT at -56 (score 6.2)
  ybcL (RBAM_018550): Putative efflux transporter
Operon ybzH
  Site: ATATCGTAAAATCACGATAT at -30 (score 6.4)
  ybzH (RBAM_018560): Transcriptional regulator, ArsR family
